RHEA:13333: fructose-2,6-bisphosphate 6-phosphatase

Enzyme classification: EC 3.1.3.54, fructose-2,6-bisphosphate 6-phosphatase
Equation: beta-D-fructose 2,6-bisphosphate + H2O = beta-D-fructose 2-phosphate + phosphate
Left side:
- beta-D-fructose 2,6-bisphosphate [β-D-fructofuranose 2,6-bisphosphate(4−)]: CHEBI:58579; formula C6H10O12P2, charge -4; SMILES O=P([O-])([O-])OC[C@H]1O[C@@](CO)(OP(=O)([O-])[O-])[C@@H](O)[C@@H]1O
- H2O [water]: CHEBI:15377; formula H2O, charge 0; SMILES O
Right side:
- beta-D-fructose 2-phosphate [β-D-fructofuranose 2-phosphate(2−)]: CHEBI:57267; formula C6H11O9P, charge -2; SMILES O=P([O-])([O-])O[C@]1(CO)O[C@H](CO)[C@@H](O)[C@@H]1O
- phosphate [hydrogenphosphate]: CHEBI:43474; formula HO4P, charge -2; SMILES O=P([O-])([O-])O
Reaction SMILES (left to right): O=P([O-])([O-])OC[C@H]1O[C@@](CO)(OP(=O)([O-])[O-])[C@@H](O)[C@@H]1O.[H]O[H]>>O=P([O-])([O-])O[C@]1(CO)O[C@H](CO)[C@@H](O)[C@@H]1O.O=P([O-])([O-])O
Status: approved, chemically balanced.
Gene Ontology function: GO:0047386 fructose-2,6-bisphosphate 6-phosphatase activity
Cross-references: MetaCyc 3.1.3.54-RXN; KEGG R02730

Enzymes curated in Swiss-Prot (1 proteins, 1 organisms):
- Saccharomyces cerevisiae (strain ATCC 204508 / S288c) (Baker's yeast): PHO8, Repressible alkaline phosphatase (P11491; experimental; PMID:1848184)

Literature: PMID:3036508, PMID:16484724
